# NADPH (part 1 of 4)
KEGG compound C00005
Also called: TPNH; Reduced nicotinamide adenine dinucleotide phosphate

## Properties
* Formula: C21H30N7O17P3
* Exact mass: 745.0911
* Mol weight: 745.42

## Reactions
* ATP + NADH <=> ADP + NADPH (R00105, EC 2.7.1.86)
* NADPH + 2 Ferricytochrome <=> NADP+ + 2 Ferrocytochrome + H+ (R00106, EC 1.6.2.4)
* NADPH + 2 Ferricytochrome c2 <=> NADP+ + 2 Ferrocytochrome c2 + H+ (R00108, EC 1.6.2.5)
* NADPH + 2 Ferrileghemoglobin <=> NADP+ + 2 Ferroleghemoglobin + H+ (R00109, EC 1.6.2.6)
* NADPH + 2 N(omega)-Hydroxyarginine + 2 Oxygen + H+ <=> NADP+ + 2 Nitric oxide + 2 L-Citrulline + 2 H2O (R00111, EC 1.14.13.39)
* NADPH + NAD+ <=> NADP+ + NADH (R00112, EC 1.6.1.1, 1.6.1.3)
* Hydrogen peroxide + NADPH + H+ <=> NADP+ + 2 H2O (R00113, EC 1.11.1.2)
* 2 L-Glutamate + NADP+ <=> L-Glutamine + 2-Oxoglutarate + NADPH + H+ (R00114, EC 1.4.1.13)
* 2 Glutathione + NADP+ <=> Glutathione disulfide + NADPH + H+ (R00115, EC 1.8.1.7)
* Formate + NADP+ <=> CO2 + NADPH + H+ (R00134, EC 1.17.1.10)
* alpha-Amino acid + H2O + NADP+ <=> 2-Oxo acid + Ammonia + NADPH + H+ (R00146, EC 1.4.1.1, 1.4.1.10)
* Methylglyoxal + NADP+ + H2O <=> Pyruvate + NADPH + H+ (R00205, EC 1.2.1.49)
* Pyruvate + CoA + NADP+ <=> Acetyl-CoA + CO2 + NADPH + H+ (R00210, EC 1.2.1.51)
* (S)-Malate + NADP+ <=> Pyruvate + CO2 + NADPH + H+ (R00216, EC 1.1.1.40)
* L-Glutamate + NADP+ + H2O <=> 2-Oxoglutarate + Ammonia + NADPH + H+ (R00248, EC 1.4.1.13, 1.4.1.3)
* 2,5-Dioxopentanoate + NADP+ + H2O <=> 2-Oxoglutarate + NADPH + H+ (R00264, EC 1.2.1.26, 1.2.1.3)
* 2-Oxoglutarate + CoA + NADP+ <=> Succinyl-CoA + CO2 + NADPH + H+ (R00265)
* Isocitrate + NADP+ <=> 2-Oxoglutarate + CO2 + NADPH + H+ (R00267, EC 1.1.1.42)
* Acceptor + NADPH + H+ <=> Reduced acceptor + NADP+ (R00282, EC 1.6.99.1)
* D-Glucose + NADP+ <=> D-Glucono-1,4-lactone + NADPH + H+ (R00301, EC 1.1.1.119)
* (S)-Malate + NADP+ <=> Oxaloacetate + NADPH + H+ (R00343, EC 1.1.1.299, 1.1.1.82)
* Acyl-CoA + NADP+ <=> 2,3-Dehydroacyl-CoA + NADPH + H+ (R00385, EC 1.3.1.8)
* Acyl-CoA + NADP+ <=> cis-2,3-Dehydroacyl-CoA + NADPH + H+ (R00387, EC 1.3.1.37)
* L-Lysine + Oxygen + NADPH + H+ <=> N6-Hydroxy-L-lysine + NADP+ + H2O (R00448, EC 1.14.13.59)
* D-Lysopine + NADP+ + H2O <=> L-Lysine + Pyruvate + NADPH + H+ (R00452, EC 1.5.1.16)
* Glycolate + NADP+ <=> Glyoxylate + NADPH + H+ (R00465, EC 1.1.1.79)
* Glyoxylate + CoA + NADP+ <=> Oxalyl-CoA + NADPH + H+ (R00468, EC 1.2.1.17)
* 2 L-Arginine + 4 Oxygen + 3 NADPH + 3 H+ <=> 2 Nitric oxide + 2 L-Citrulline + 3 NADP+ + 4 H2O (R00557, EC 1.14.13.39)
* L-Arginine + Oxygen + NADPH + H+ <=> N(omega)-Hydroxyarginine + NADP+ + H2O (R00558, EC 1.14.13.39)
* Nopaline + NADP+ + H2O <=> L-Arginine + 2-Oxoglutarate + NADPH + H+ (R00563, EC 1.5.1.19)
* Primary alcohol + NADP+ <=> Aldehyde + NADPH + H+ (R00625, EC 1.1.1.2, 1.1.1.71)
* Aldehyde + NADP+ + H2O <=> Carboxylate + NADPH + H+ (R00634, EC 1.2.1.4, 1.2.1.5)
* N5-(L-1-Carboxyethyl)-L-ornithine + NADP+ + H2O <=> L-Ornithine + Pyruvate + NADPH + H+ (R00666, EC 1.5.1.24)
* L-Tryptophan + NADP+ + H2O <=> Indolepyruvate + Ammonia + NADPH + H+ (R00676, EC 1.4.1.19)
* 3-Oxopropanoate + CoA + NADP+ <=> Acetyl-CoA + CO2 + NADPH + H+ (R00706, EC 1.2.1.18)
* (S)-1-Pyrroline-5-carboxylate + NADP+ + 2 H2O <=> L-Glutamate + NADPH + H+ (R00708, EC 1.2.1.88)
* Acetaldehyde + NADP+ + H2O <=> Acetate + NADPH + H+ (R00711, EC 1.2.1.4, 1.2.1.5)
* Succinate semialdehyde + NADP+ + H2O <=> Succinate + NADPH + H+ (R00714, EC 1.2.1.16, 1.2.1.79)
* N6-(L-1,3-Dicarboxypropyl)-L-lysine + NADP+ + H2O <=> L-Lysine + 2-Oxoglutarate + NADPH + H+ (R00716, EC 1.5.1.8)
* L-Arogenate + NADP+ <=> L-Tyrosine + CO2 + NADPH + H+ (R00733, EC 1.3.1.78, 1.3.1.79)
* 3-Oxopropanoate + CoA + NADP+ <=> Malonyl-CoA + NADPH + H+ (R00740, EC 1.2.1.75)
* Malonyl-CoA + NADPH + H+ <=> 3-Oxopropionyl-CoA + NADP+ + H2O (R00744)
* Ethanol + NADP+ <=> Acetaldehyde + NADPH + H+ (R00746, EC 1.1.1.2, 1.1.1.71)
* Ammonia + 3 NADP+ + 2 H2O <=> Nitrite + 3 NADPH + 3 H+ (R00789, EC 1.7.1.4)
* Nitrite + NADP+ + H2O <=> Nitrate + NADPH + H+ (R00796, EC 1.7.1.2, 1.7.1.3)
* trans-1,2-Dihydrobenzene-1,2-diol + NADP+ <=> Catechol + NADPH + H+ (R00814, EC 1.3.1.20)
* Phenol + Oxygen + NADPH + H+ <=> Catechol + NADP+ + H2O (R00815, EC 1.14.13.7)
* Anthranilate + Oxygen + NADPH + H+ <=> Catechol + Ammonia + CO2 + NADP+ (R00825, EC 1.14.12.1)
* 2-Nitrophenol + Oxygen + 2 NADPH + 2 H+ <=> Catechol + Nitrite + 2 NADP+ + H2O (R00828, EC 1.14.13.31)
* Sorbitol 6-phosphate + NADP+ <=> D-Glucose 6-phosphate + NADPH + H+ (R00834, EC 1.1.1.200)
* D-Glucose 6-phosphate + NADP+ <=> D-Glucono-1,5-lactone 6-phosphate + NADPH + H+ (R00835, EC 1.1.1.363, 1.1.1.49)
* sn-Glycerol 3-phosphate + NADP+ <=> Glycerone phosphate + NADPH + H+ (R00844, EC 1.1.1.94)
* sn-Glycerol 3-phosphate + NADP+ <=> D-Glyceraldehyde 3-phosphate + NADPH + H+ (R00845, EC 1.1.1.177)
* Hydrogen sulfide + 3 NADP+ + 3 H2O <=> Sulfite + 3 NADPH + 3 H+ (R00858, EC 1.8.1.2)
* Mannitol + NADP+ <=> D-Fructose + NADPH + H+ (R00870, EC 1.1.1.138)
* D-Fructose + NADP+ <=> 5-Dehydro-D-fructose + NADPH + H+ (R00871, EC 1.1.1.124)
* L-Cysteine + Glutathione + NADP+ <=> S-Glutathionyl-L-cysteine + NADPH (R00900, EC 1.8.1.10, 1.8.1.9)
* Propanoyl-CoA + 6 (S)-Methylmalonyl-CoA + 6 NADPH + 6 H+ <=> 6-Deoxyerythronolide B + 7 CoA + 6 CO2 + H2O + 6 NADP+ (R00918, EC 2.3.1.94)
* Propanoyl-CoA + NADP+ <=> Propenoyl-CoA + NADPH + H+ (R00919, EC 1.3.1.84, 1.3.1.-)
* Tetrahydrofolate + NADP+ <=> Dihydrofolate + NADPH + H+ (R00939, EC 1.5.1.3)
* Tetrahydrofolate + 2 NADP+ <=> Folate + 2 NADPH + 2 H+ (R00940, EC 1.5.1.3)
* 10-Formyltetrahydrofolate + NADP+ + H2O <=> Tetrahydrofolate + CO2 + NADPH + H+ (R00941, EC 1.5.1.6)
* 5,6-Dihydrouracil + NADP+ <=> Uracil + NADPH + H+ (R00978, EC 1.3.1.2)
* Anthranilate + Oxygen + NADPH + H+ <=> 2,3-Dihydroxybenzoate + Ammonia + NADP+ (R00980, EC 1.14.13.35)
* Glycerol + NADP+ <=> Glycerone + NADPH + H+ (R01039, EC 1.1.1.156)
* Glycerol + NADP+ <=> D-Glyceraldehyde + NADPH + H+ (R01041, EC 1.1.1.2, 1.1.1.21)
* D-Glyceraldehyde 3-phosphate + NADP+ + H2O <=> 3-Phospho-D-glycerate + NADPH + H+ (R01058, EC 1.2.1.9, 1.2.1.90)
* D-Glyceraldehyde 3-phosphate + Orthophosphate + NADP+ <=> 3-Phospho-D-glyceroyl phosphate + NADPH + H+ (R01063, EC 1.2.1.13, 1.2.1.59)
* D-Ribose + NADP+ + H2O <=> D-Ribonate + NADPH + H+ (R01079, EC 1.1.1.115)
* D-Galactose + NADPH + H+ <=> Galactitol + NADP+ (R01095, EC 1.1.1.21)
* D-Galactose + NADP+ <=> D-Galactono-1,5-lactone + NADPH + H+ (R01096, EC 1.1.1.120, 1.1.1.359)
* D-Galactose + NADP+ <=> D-Galactono-1,4-lactone + NADPH + H+ (R01097, EC 1.1.1.120, 1.1.1.376)
* IMP + Ammonia + NADP+ <=> GMP + NADPH + H+ (R01134, EC 1.7.1.7)
* Methane + Oxygen + NADPH + H+ <=> Methanol + NADP+ + H2O (R01143, EC 1.14.13.25)
* Butanal + CoA + NADP+ <=> Butanoyl-CoA + NADPH + H+ (R01173, EC 1.2.1.57)
* 2 Reduced ferredoxin + NADP+ + H+ <=> 2 Oxidized ferredoxin + NADPH (R01195, EC 1.18.1.2)
* L-Valine + NADP+ + H2O <=> 3-Methyl-2-oxobutanoic acid + Ammonia + NADPH + H+ (R01212, EC 1.4.1.8)
* 5,10-Methylenetetrahydrofolate + NADP+ <=> 5,10-Methenyltetrahydrofolate + NADPH (R01220, EC 1.5.1.5)
* 5-Methyltetrahydrofolate + NADP+ <=> 5,10-Methylenetetrahydrofolate + NADPH + H+ (R01224, EC 1.5.1.20, 1.5.1.53)
* L-Proline + NADP+ <=> 1-Pyrroline-2-carboxylate + NADPH + H+ (R01249, EC 1.5.1.1, 1.5.1.21)
* L-Proline + NADP+ <=> (S)-1-Pyrroline-5-carboxylate + NADPH + H+ (R01251, EC 1.5.1.2)
* L-Amino acid + Oxygen + NADPH <=> N-Hydroxy-amino acid + NADP+ + H2O (R01260, EC 1.14.13.-)
* Palmitoyl-CoA + NADP+ <=> trans-Hexadec-2-enoyl-CoA + NADPH + H+ (R01278, EC 1.3.1.38, 1.3.1.8)
* 4-Hydroxybenzaldehyde + NADP+ + H2O <=> 4-Hydroxybenzoate + NADPH + H+ (R01294, EC 1.2.1.7, 1.2.1.96)
* 4-Hydroxybenzoate + Oxygen + NADPH + H+ <=> 3,4-Dihydroxybenzoate + NADP+ + H2O (R01298, EC 1.14.13.2, 1.14.13.33)
* 4-Hydroxybenzoate + Oxygen + NADPH + H+ <=> Hydroquinone + CO2 + NADP+ + H2O (R01299, EC 1.14.13.64)
* 2-Oxoaldehyde + NADP+ + H2O <=> 2-Oxo acid + NADPH + H+ (R01338, EC 1.2.1.49)
* Phenyllactate + NADP+ <=> Phenylpyruvate + NADPH + H+ (R01371, EC 1.1.1.237)
* D-Glycerate + NADP+ <=> Hydroxypyruvate + NADPH + H+ (R01392, EC 1.1.1.79, 1.1.1.81)
* Acyl-[acyl-carrier protein] + NADP+ <=> trans-2,3-Dehydroacyl-[acyl-carrier protein] + NADPH + H+ (R01404, EC 1.3.1.10, 1.3.1.104)
* (R)-5,6-Dihydrothymine + NADP+ <=> Thymine + NADPH + H+ (R01415, EC 1.3.1.2)
* Benzaldehyde + NADP+ + H2O <=> Benzoate + NADPH + H+ (R01420, EC 1.2.1.7)
* D-Xylose + NADP+ <=> D-Xylonolactone + NADPH + H+ (R01430, EC 1.1.1.179)
* Xylitol + NADP+ <=> D-Xylose + NADPH + H+ (R01431, EC 1.1.1.21, 1.1.1.307)
* Cholesterol + Oxygen + NADPH + H+ <=> Cholesterol-5alpha,6alpha-epoxide + NADP+ + H2O (R01452, EC 1.14.13.-)
* Cholesterol + Oxygen + NADPH + H+ <=> Cholesterol-5beta,6beta-epoxide + NADP+ + H2O (R01453, EC 1.14.13.-)
* Cholesterol + NADP+ <=> 7-Dehydrocholesterol + NADPH + H+ (R01456, EC 1.3.1.21)
* Cholesterol + NADP+ <=> Desmosterol + H+ + NADPH (R01457, EC 1.3.1.72)
* L-Gulonate + NADP+ <=> D-Glucuronate + NADPH + H+ (R01481, EC 1.1.1.19, 1.1.1.2)
* Aromatic primary alcohol + NADP+ <=> Aromatic aldehyde + NADPH + H+ (R01488, EC 1.1.1.91)
* Aromatic aldehyde + AMP + Diphosphate + NADP+ <=> Aromatic acid + NADPH + ATP + H+ (R01490, EC 1.2.1.30)
* beta-D-Glucose + NADP+ <=> D-Glucono-1,5-lactone + NADPH + H+ (R01521, EC 1.1.1.47)
* D-Ribitol 5-phosphate + NADP+ <=> D-Ribulose 5-phosphate + NADPH + H+ (R01525, EC 1.1.1.137, 1.1.1.405)
* 6-Phospho-D-gluconate + NADP+ <=> D-Ribulose 5-phosphate + CO2 + NADPH + H+ (R01528, EC 1.1.1.351, 1.1.1.44)
* 2-Dehydro-3-deoxy-D-gluconate + NADP+ <=> (4S,5S)-4,5-Dihydroxy-2,6-dioxohexanoate + NADPH + H+ (R01543, EC 1.1.1.126)
* Acetone + NADPH + H+ <=> Propan-2-ol + NADP+ (R01550, EC 1.1.1.80)
* D-Arabinose + NADP+ <=> D-Arabinono-1,4-lactone + NADPH + H+ (R01575, EC 1.1.1.117, 1.1.1.427)
* N-Methyl-L-alanine + H2O + NADP+ <=> Pyruvate + Methylamine + NADPH + H+ (R01584, EC 1.4.1.17)
* 3-Oxopropanoate + NADP+ + H2O <=> Malonate + NADPH + H+ (R01607, EC 1.2.1.15)
* 4-Hydroxycinnamyl aldehyde + CoA + NADP+ <=> p-Coumaroyl-CoA + NADPH + H+ (R01615, EC 1.2.1.44)
* 3-Hydroxybenzoate + Oxygen + NADPH + H+ <=> 3,4-Dihydroxybenzoate + NADP+ + H2O (R01628, EC 1.14.13.23)
* 3,4-Dihydroxybenzoate + Oxygen + NADPH + H+ <=> Benzene-1,2,4-triol + CO2 + NADP+ + H2O (R01630, EC 1.14.13.64, 1.13.11.-)
* L-Sorbose + NADP+ <=> 5-Dehydro-D-fructose + NADPH + H+ (R01694, EC 1.1.1.123)
* Pyridoxine + NADP+ <=> Pyridoxal + NADPH + H+ (R01708, EC 1.1.1.65)
* Nicotinate + NADP+ + H2O <=> 6-Hydroxynicotinate + NADPH + H+ (R01720, EC 1.17.1.5)
* Prephenate + NADP+ <=> 3-(4-Hydroxyphenyl)pyruvate + CO2 + NADPH + H+ (R01730, EC 1.3.1.13)
* D-Gluconic acid + NADP+ <=> 2-Keto-D-gluconic acid + NADPH + H+ (R01739, EC 1.1.1.215)
* D-Gluconic acid + NADP+ <=> 5-Dehydro-D-gluconate + NADPH + H+ (R01740, EC 1.1.1.69)
* D-Glycerate + NADP+ <=> 2-Hydroxy-3-oxopropanoate + NADPH + H+ (R01747, EC 1.1.1.60)
* D-Glycerate + NADP+ + CO2 <=> 2-Hydroxy-3-oxosuccinate + NADPH + H+ (R01750, EC 1.1.1.92)
* L-Arabitol + NADP+ <=> L-Arabinose + NADPH + H+ (R01759, EC 1.1.1.21, 1.1.1.-)
* L-Homoserine + NADP+ <=> L-Aspartate 4-semialdehyde + NADPH + H+ (R01775, EC 1.1.1.3)
* (3R)-3-Hydroxyacyl-CoA + NADP+ <=> 3-Oxoacyl-CoA + NADPH + H+ (R01779, EC 1.1.1.36)
* D-Sorbitol + NADP+ <=> alpha-D-Glucose + NADPH + H+ (R01787, EC 1.1.1.21)
* Dihydrobiopterin + NADPH + H+ <=> Tetrahydrobiopterin + NADP+ (R01794, EC 1.5.1.34)
* Tetrahydrobiopterin + 2 NADP+ <=> Biopterin + 2 NADPH + 2 H+ (R01812, EC 1.5.1.33)
* Tetrahydrobiopterin + NADP+ <=> 6-Lactoyl-5,6,7,8-tetrahydropterin + NADPH + H+ (R01813, EC 1.1.1.153)
* D-Mannitol 1-phosphate + NADP+ <=> D-Mannose 6-phosphate + NADPH + H+ (R01817, EC 1.1.1.224)
* 5beta-Androstane-3,17-dione + NADP+ <=> H+ + NADPH + Androstenedione (R01835, EC 1.3.1.3)
* Testosterone + NADP+ <=> Androstenedione + NADPH + H+ (R01838, EC 1.1.1.51, 1.1.1.64)
* (S)-Dihydroorotate + NADP+ <=> Orotate + NADPH + H+ (R01866, EC 1.3.1.15)
* Isocitrate + NADP+ <=> Oxalosuccinate + NADPH + H+ (R01899, EC 1.1.1.42)
* Xylitol + NADP+ <=> L-Xylulose + NADPH + H+ (R01904, EC 1.1.1.10)
* 2-Oxoadipate + Ammonia + NADP+ <=> 2-Aminomuconate + NADPH + H+ + H2O (R01938, EC 1.5.1.-)
* Caffeic aldehyde + CoA + NADP+ <=> Caffeoyl-CoA + NADPH + H+ (R01941, EC 1.2.1.44)
* L-Kynurenine + Oxygen + NADPH + H+ <=> 3-Hydroxy-L-kynurenine + NADP+ + H2O (R01960, EC 1.14.13.9)
* (S)-3-Hydroxybutanoyl-CoA + NADP+ <=> Acetoacetyl-CoA + NADPH + H+ (R01976, EC 1.1.1.157)
* (R)-3-Hydroxybutanoyl-CoA + NADP+ <=> Acetoacetyl-CoA + NADPH + H+ (R01977, EC 1.1.1.36)
* 4-Aminobutyraldehyde + NADP+ + H2O <=> 4-Aminobutanoate + NADPH + H+ (R01986, EC 1.2.1.3)
* 2 Reduced rubredoxin + NADP+ + H+ <=> 2 Oxidized rubredoxin + NADPH (R02002, EC 1.18.1.4)
* Thioredoxin + NADP+ <=> Thioredoxin disulfide + NADPH + H+ (R02016, EC 1.8.1.9)
* 6-Phospho-D-gluconate + NADP+ <=> 6-Phospho-2-dehydro-D-gluconate + NADPH + H+ (R02034, EC 1.1.1.43)
* Geranylgeranyl diphosphate + 3 H+ + 3 NADPH <=> Phytyl diphosphate + 3 NADP+ (R02063, EC 1.3.1.83)
* (R)-Mevalonate + CoA + 2 NADP+ <=> (S)-3-Hydroxy-3-methylglutaryl-CoA + 2 NADPH + 2 H+ (R02082, EC 1.1.1.34)
* (-)-Menthol + NADP+ <=> (-)-Menthone + NADPH + H+ (R02177, EC 1.1.1.207)
* (-)-Menthol + Oxygen + NADPH + H+ <=> p-Menthane-3,8-diol + NADP+ + H2O (R02178, EC 1.14.13.46)
* Coniferyl aldehyde + CoA + NADP+ <=> Feruloyl-CoA + NADPH + H+ (R02193, EC 1.2.1.44)
* L-Pipecolate + NADP+ <=> Delta1-Piperideine-2-carboxylate + NADPH + H+ (R02203, EC 1.5.1.1, 1.5.1.21)
* 5alpha-Pregnane-3,20-dione + NADP+ <=> Progesterone + NADPH + H+ (R02208, EC 1.3.1.22)
* 20alpha-Hydroxy-4-pregnen-3-one + NADP+ <=> Progesterone + NADPH + H+ (R02209, EC 1.1.1.149)
* Progesterone + Oxygen + NADPH + H+ <=> Testosterone acetate + NADP+ + H2O (R02210, EC 1.14.13.54)
* Progesterone + NADPH + H+ <=> 5beta-Pregnane-3,20-dione + NADP+ (R02219, EC 1.3.1.3, 1.3.99.6)
* Sinapoyl aldehyde + CoA + NADP+ <=> Sinapoyl-CoA + NADPH + H+ (R02220, EC 1.2.1.44)
* Stearoyl-CoA + Malonyl-CoA + 2 NADPH + 2 H+ <=> Eicosanoyl-CoA + CO2 + 2 NADP+ + CoA + H2O (R02224)
* Cyclohexanone + Oxygen + NADPH + H+ <=> epsilon-Caprolactone + NADP+ + H2O (R02231, EC 1.14.13.22)
* Dihydrofolate + NADP+ <=> Folate + NADPH + H+ (R02236, EC 1.5.1.3)
* (R)-Mevalonate + NADP+ <=> Mevaldate + NADPH + H+ (R02247, EC 1.1.1.2)
* trans-Cinnamate + Oxygen + NADPH + H+ <=> trans-2-Hydroxycinnamate + NADP+ + H2O (R02254, EC 1.14.13.14)
* Propane-1,2-diol + NADP+ <=> (S)-Lactaldehyde + NADPH + H+ (R02259, EC 1.1.1.55)
* (S)-Lactaldehyde + NADP+ <=> Methylglyoxal + NADPH + H+ (R02260, EC 1.1.1.283, 1.2.1.49)
* Prostaglandin H2 + NADPH + H+ <=> Prostaglandin F2alpha + NADP+ (R02264, EC 1.1.1.-)
* L-Aspartate 4-semialdehyde + Orthophosphate + NADP+ <=> 4-Phospho-L-aspartate + NADPH + H+ (R02291, EC 1.2.1.11)
* N6-(L-1,3-Dicarboxypropyl)-L-lysine + NADP+ + H2O <=> L-Glutamate + L-2-Aminoadipate 6-semialdehyde + NADPH + H+ (R02315, EC 1.5.1.10)
* Indole + Oxygen + NADPH + H+ <=> Indoxyl + H2O + NADP+ (R02339, EC 1.14.16.-)
* Estradiol-17alpha + NADP+ <=> Estrone + NADPH + H+ (R02349, EC 1.1.1.148)
* Estradiol-17beta + NADP+ <=> Estrone + NADPH + H+ (R02353, EC 1.1.1.51, 1.1.1.62)
* Estrone + H+ + Oxygen + NADPH <=> 2-Hydroxyestrone + NADP+ + H2O (R02355, EC 1.14.14.1)
* Estrone + H+ + Oxygen + NADPH <=> 16alpha-Hydroxyestrone + NADP+ + H2O (R02356, EC 1.14.14.1, 1.14.14.-)
* 2 Quinone + NADPH + H+ <=> 2 Semiquinone + NADP+ (R02364, EC 1.6.5.5)
* Bilirubin + NADP+ <=> Biliverdin + NADPH + H+ (R02393, EC 1.3.1.24)
* Shikimate + NADP+ <=> 3-Dehydroshikimate + NADPH + H+ (R02413, EC 1.1.1.25, 1.1.1.282)
* Questin hydroquinone + NADP+ <=> Questin + NADPH + H+ (R02417, EC 1.1.1.443)
* Benzoyl-CoA + Oxygen + NADPH + H+ <=> 3-Hydroxybenzoyl-CoA + NADP+ + H2O (R02449, EC 1.14.13.58)
* D-Mannonate + NADP+ <=> D-Mannuronate + NADPH + H+ (R02456, EC 1.1.1.131)
* Hexadecanal + NADP+ <=> Hexadecenal + NADPH + H+ (R02463, EC 1.3.1.27)
* (R)-Pantoate + NADP+ <=> 2-Dehydropantoate + NADPH + H+ (R02472, EC 1.1.1.169)
* Androsterone + NADP+ <=> 5alpha-Androstane-3,17-dione + NADPH + H+ (R02477, EC 1.1.1.209, 1.1.1.213)
* Dihydrotestosterone + NADP+ <=> Testosterone + NADPH + H+ (R02497, EC 1.3.1.22)
* 5beta-Dihydrotestosterone + NADP+ <=> Testosterone + NADPH + H+ (R02498, EC 1.3.1.3)
* Cinnamaldehyde + CoA + NADP+ <=> Cinnamoyl-CoA + NADPH + H+ (R02506, EC 1.2.1.44)
* 4-Hydroxyphenylacetate + Oxygen + NADPH + H+ <=> Homogentisate + NADP+ + H2O (R02516, EC 1.14.13.18)
* 3-Hydroxyphenylacetate + Oxygen + NADPH + H+ <=> Homogentisate + NADP+ + H2O (R02517, EC 1.14.13.63)
* Homogentisate + Oxygen + NADPH <=> Gentisate aldehyde + CO2 + NADP+ + H+ + H2O (R02518, EC 4.1.1.-)
* Methylglyoxal + NADPH + H+ <=> Hydroxyacetone + NADP+ (R02528, EC 1.1.1.-)
* Phenylacetaldehyde + NADP+ + H2O <=> Phenylacetic acid + NADPH + H+ (R02537, EC 1.2.1.5)
* (+)-Neomenthol + NADP+ <=> (-)-Menthone + NADPH + H+ (R02548, EC 1.1.1.208)
* Cyclopentanone + Oxygen + NADPH + H+ <=> 5-Valerolactone + NADP+ + H2O (R02554, EC 1.14.13.16)
* 4-Aminobenzoate + Oxygen + NADPH + H+ <=> 4-Hydroxyaniline + CO2 + NADP+ + H2O (R02562, EC 1.14.13.27)
* Betaine aldehyde + NADP+ + H2O <=> Betaine + NADPH + 2 H+ (R02566, EC 1.2.1.8)
* Propane-1,2-diol + NADP+ <=> Lactaldehyde + NADPH + H+ (R02577, EC 1.1.1.21)
* Prostaglandin F2alpha + NADP+ <=> Prostaglandin E2 + NADPH + H+ (R02581, EC 1.1.1.184, 1.1.1.189)
* Coniferyl alcohol + NADP+ <=> Coniferyl aldehyde + NADPH + H+ (R02593, EC 1.1.1.194, 1.1.1.195)
* Sulfoacetaldehyde + NADPH + H+ <=> 2-Hydroxyethanesulfonate + NADP+ (R02600, EC 1.1.1.313)
* 5beta-Cholestan-3-one + NADP+ <=> Cholest-4-en-3-one + NADPH + H+ (R02609, EC 1.3.1.3)
* 5alpha-Cholestan-3-one + NADP+ <=> Cholest-4-en-3-one + NADPH + H+ (R02610, EC 1.3.1.22)
* Long-chain aldehyde + CoA + NADP+ <=> Long-chain acyl-CoA + NADPH + H+ (R02620, EC 1.2.1.50, 1.2.1.-)
* 3-Dehydro-L-gulonate + NADP+ <=> (4R,5S)-4,5,6-Trihydroxy-2,3-dioxohexanoate + NADPH + H+ (R02639, EC 1.1.1.130)
* Indole-3-ethanol + NADP+ <=> Indole-3-acetaldehyde + NADPH + H+ (R02680, EC 1.1.1.191)
* Prostaglandin F2alpha + NADP+ <=> Prostaglandin D2 + NADPH + H+ (R02684, EC 1.1.1.188)
* 4-Hydroxyphenylacetaldehyde + NADP+ + H2O <=> 4-Hydroxyphenylacetate + NADPH + H+ (R02697, EC 1.2.1.5)
* beta-D-Glucose 6-phosphate + NADP+ <=> D-Glucono-1,5-lactone 6-phosphate + NADPH + H+ (R02736, EC 1.1.1.363, 1.1.1.49)
* 2 gamma-L-Glutamyl-L-cysteine + NADP+ <=> Bis-gamma-glutamylcystine + NADPH + H+ (R02742, EC 1.8.1.13)
* meso-2,6-Diaminoheptanedioate + NADP+ + H2O <=> L-2-Amino-6-oxoheptanedioate + Ammonia + NADPH + H+ (R02755, EC 1.4.1.16)
* 1-Acyl-sn-glycerol 3-phosphate + NADP+ <=> Acylglycerone phosphate + NADPH + H+ (R02756, EC 1.1.1.101)
* (3R)-3-Hydroxyacyl-[acyl-carrier protein] + NADP+ <=> 3-Oxoacyl-[acyl-carrier protein] + NADPH + H+ (R02767, EC 1.1.1.100, 1.1.1.-)
* dTDP-6-deoxy-beta-L-talose + NADP+ <=> dTDP-4-dehydro-beta-L-rhamnose + NADPH + H+ (R02776, EC 1.1.1.134, 1.1.1.344)
* dTDP-L-rhamnose + NADP+ <=> dTDP-4-dehydro-beta-L-rhamnose + NADPH + H+ (R02777, EC 1.1.1.133)
* Cholic acid + NADP+ <=> 3alpha,7alpha-Dihydroxy-12-oxo-5beta-cholanate + NADPH + H+ (R02793, EC 1.1.1.176)
* 11-epi-Prostaglandin F2alpha + NADP+ <=> Prostaglandin D2 + H+ + NADPH (R02799, EC 1.1.1.188)
* Prostaglandin D2 + NADP+ <=> (5Z,13E)-9alpha-Hydroxy-11,15-dioxoprosta-5,13-dienoate + NADPH + H+ (R02800, EC 1.1.1.196)
* Hg + NADP+ + H+ <=> Mercury(2+) + NADPH (R02807, EC 1.16.1.1)
* Alditol + NADP+ <=> Aldose + NADPH + H+ (R02820, EC 1.1.1.21)
* Tropine + NADP+ <=> Tropinone + NADPH + H+ (R02832, EC 1.1.1.206)
* Cortisol + NADP+ <=> Cortisone + NADPH + H+ (R02836, EC 1.1.1.146)
* Dihydrocortisol + NADP+ <=> Cortisol + NADPH + H+ (R02841, EC 1.3.1.3)
* (R)-Acetoin + NADP+ <=> Diacetyl + NADPH + H+ (R02856)
* Presqualene diphosphate + NADPH + H+ <=> Diphosphate + Squalene + NADP+ (R02872, EC 1.3.1.96, 2.5.1.21)
* 4,5alpha-Dihydrocortisone + NADP+ <=> Cortisone + NADPH + H+ (R02892, EC 1.3.1.22)
* 17alpha,21-Dihydroxy-5beta-pregnane-3,11,20-trione + NADP+ <=> Cortisone + NADPH + H+ (R02893, EC 1.3.1.3)
* Scytalone + NADP+ <=> 1,3,6,8-Naphthalenetetrol + NADPH + H+ (R02906, EC 1.1.1.252)
* Medicarpin + NADP+ + H2O <=> (-)-Vestitone + NADPH + H+ (R02915)
* (S)-Ureidoglycolate + NADP+ <=> Oxalureate + NADPH + H+ (R02936, EC 1.1.1.154)
* Dihydrobiochanin A + NADP+ <=> Biochanin A + NADPH + H+ (R02954, EC 1.3.1.46)
* 7,8-Dihydrobiopterin + NADP+ <=> Sepiapterin + NADPH + H+ (R02975, EC 1.1.1.153, 1.1.1.184)
* Sphinganine + NADP+ <=> 3-Dehydrosphinganine + NADPH + H+ (R02978, EC 1.1.1.102)
* dTDP-glucose + 2 NADP+ + H2O <=> dTDP-D-glucuronate + 2 NADPH + 2 H+ (R02983, EC 1.1.1.-)
* 3-Oxoadipate + NADP+ <=> 2-Maleylacetate + NADPH + H+ (R02989, EC 1.3.1.32)
* 6-Oxocineole + Oxygen + NADPH + H+ <=> 1,6,6-Trimethyl-2,7-dioxabicyclo[3.2.2]nonan-3-one + NADP+ + H2O (R02995, EC 1.14.13.51)
* Cyanide ion + Cob(I)alamin + NADP+ <=> Cyanocobalamin + NADPH (R02999, EC 1.16.1.6)
* Pregnan-21-al + NADPH + H+ <=> Pregnan-21-ol + NADP+ (R03044, EC 1.1.1.151)
* 2-Acetolactate + NADPH + H+ <=> 2,3-Dihydroxy-3-methylbutanoate + NADP+ (R03051, EC 1.1.1.86)
* Cinnamaldehyde + NADPH + H+ <=> Cinnamyl alcohol + NADP+ (R03054, EC 1.1.1.195)
* Estradiol-17beta + H+ + Oxygen + NADPH <=> Estriol + NADP+ + H2O (R03089, EC 1.14.14.1)
* Estradiol-17beta + H+ + Oxygen + NADPH <=> 2-Hydroxyestradiol + NADP+ + H2O (R03090, EC 1.14.14.1)
* L-2-Aminoadipate 6-semialdehyde + NADP+ + H2O <=> L-2-Aminoadipate + NADPH + H+ (R03103, EC 1.2.1.31)
* (-)-trans-Carveol + NADP+ <=> (-)-Carvone + NADPH + H+ (R03114, EC 1.1.1.243)
* cis-3,4-Leucopelargonidin + NADP+ <=> Dihydrokaempferol + NADPH + H+ (R03123, EC 1.1.1.219)
* (R)-Pantolactone + NADP+ <=> Dihydro-4,4-dimethyl-2,3-furandione + NADPH + H+ (R03155, EC 1.1.1.168, 1.1.1.214)
* L-Gulono-1,4-lactone + NADP+ <=> D-Glucuronolactone + NADPH + H+ (R03183, EC 1.1.1.20)
* UDP-N-acetylmuramate + NADP+ <=> UDP-N-acetyl-3-(1-carboxyvinyl)-D-glucosamine + NADPH + H+ (R03192, EC 1.3.1.98)
* 11beta-Hydroxysteroid + NADP+ <=> 11-Oxosteroid + NADPH + H+ (R03203, EC 1.1.1.146)
* 16alpha-Hydroxysteroid + NADP+ <=> 16-Oxosteroid + NADPH + H+ (R03227, EC 1.1.1.147)
* Sorbitol 6-phosphate + NADP+ <=> Sorbose 1-phosphate + NADPH + H+ (R03234, EC 1.1.1.-)
* (2E,6E)-Farnesol + NADP+ <=> 2-trans,6-trans-Farnesal + NADPH + H+ (R03264, EC 1.1.1.216)
* 2-Hydroxycyclohexan-1-one + Oxygen + NADPH + H+ <=> 6-Hydroxyhexan-6-olide + NADP+ + H2O (R03281, EC 1.14.13.66)
* Hydroxyproline + NADP+ <=> L-1-Pyrroline-3-hydroxy-5-carboxylate + NADPH + H+ (R03293, EC 1.5.1.2)
* 3,4-Dihydroxyphenylacetaldehyde + NADP+ + H2O <=> 3,4-Dihydroxyphenylacetate + NADPH + H+ (R03302, EC 1.2.1.5)
* L-Glutamate 5-semialdehyde + Orthophosphate + NADP+ <=> L-Glutamyl 5-phosphate + NADPH + H+ (R03313, EC 1.2.1.41)
* Vermelone + NADP+ <=> 1,3,8-Naphthalenertriol + NADPH + H+ (R03322, EC 1.1.1.252)
* 17alpha,20alpha-Dihydroxypregn-4-en-3-one + NADP+ <=> 17alpha-Hydroxyprogesterone + NADPH + H+ (R03325, EC 1.1.1.149)
* (R)-3-(4-Hydroxyphenyl)lactate + NADP+ <=> 3-(4-Hydroxyphenyl)pyruvate + NADPH + H+ (R03339, EC 1.1.1.237)
* N,N-Dimethylaniline + Oxygen + NADPH + H+ <=> N,N-Dimethylaniline N-oxide + NADP+ + H2O (R03344, EC 1.14.13.8)
* 1-Palmitoylglycerol 3-phosphate + NADP+ <=> Palmitoylglycerone phosphate + NADPH + H+ (R03357, EC 1.1.1.101)
* 3-Hydroxy-2-methylpyridine-5-carboxylate + Oxygen + NADPH + H+ <=> 2-(Acetamidomethylene)succinate + NADP+ (R03386, EC 1.14.13.242)
* 5,6,7,8-Tetrahydromethanopterin + NADP+ <=> 7,8-Dihydromethanopterin + H+ + NADPH (R03388, EC 1.5.1.47)
* CDP-4-dehydro-3,6-dideoxy-D-glucose + NADP+ + H2O <=> CDP-4-dehydro-6-deoxy-D-glucose + NADPH + H+ (R03392, EC 1.17.1.1)
* GDP-6-deoxy-D-talose + NADP+ <=> GDP-4-dehydro-6-deoxy-D-mannose + NADPH + H+ (R03398, EC 1.1.1.135, 1.1.1.187)
* GDP-6-deoxy-D-mannose + NADP+ <=> GDP-4-dehydro-6-deoxy-D-mannose + NADPH + H+ (R03399, EC 1.1.1.187, 1.1.1.281)
* (9S,13S,15Z)-12-Oxo-10,11-dihydrophyto-15-enoate + NADP+ <=> (9S,13S,15Z)-12-Oxophyto-10,15-dienoate + NADPH + H+ (R03401, EC 1.3.1.42)
* Androstenediol + NADP+ <=> Dehydroepiandrosterone + NADPH + H+ (R03407, EC 1.1.1.51)
* Dehydroepiandrosterone + H+ + Oxygen + NADPH <=> 16alpha-Hydroxydehydroepiandrosterone + NADP+ + H2O (R03408, EC 1.14.14.1, 1.14.14.-)
* 4-Hydroxy-2-quinolinecarboxylic acid + Oxygen + NADPH + H+ <=> 7,8-Dihydro-7,8-dihydroxykynurenate + NADP+ (R03440, EC 1.14.99.2)
* N-Acetyl-L-glutamate 5-semialdehyde + Orthophosphate + NADP+ <=> N-Acetyl-L-glutamate 5-phosphate + NADPH + H+ (R03443, EC 1.2.1.38)
* 5-Amino-6-(5'-phospho-D-ribitylamino)uracil + NADP+ <=> 5-Amino-6-(5'-phosphoribosylamino)uracil + NADPH + H+ (R03458, EC 1.1.1.193)
* 2,6-Dioxo-6-phenylhexanoate + NADP+ <=> 2-Hydroxy-6-oxo-6-phenylhexa-2,4-dienoate + NADPH + H+ (R03463, EC 1.3.1.40)
* 3alpha,7alpha,12beta-Trihydroxy-5beta-cholanate + NADP+ <=> 3alpha,7alpha-Dihydroxy-12-oxo-5beta-cholanate + NADPH + H+ (R03495, EC 1.1.1.238)
* D-Pinitol + NADP+ <=> 2D-5-O-Methyl-2,3,5/4,6-pentahydroxycyclohexanone + NADPH + H+ (R03498, EC 1.1.1.142)
* Prostaglandin I2 + NADP+ <=> (5Z,13E)-6,9alpha-Epoxy-11alpha-hydroxy-15-oxoprosta-5,13-dienoate + NADPH + H+ (R03520, EC 1.1.1.231)
* Butanal + NADPH + H+ <=> 1-Butanol + NADP+ (R03545, EC 1.1.1.-)
* Secondary alcohol + NADP+ <=> Ketone + NADPH + H+ (R03557, EC 1.1.1.184)
* Toluene + Oxygen + NADPH + H+ <=> 3-Cresol + NADP+ + H2O (R03562, EC 1.14.13.-)
* 3-Cresol + Oxygen + NADPH + H+ <=> 2,3-Dihydroxytoluene + NADP+ + H2O (R03566, EC 1.14.13.7)
* 4-Cresol + Oxygen + NADPH + H+ <=> 4-Methylcatechol + NADP+ + H2O (R03568, EC 1.14.13.7)
* Allyl alcohol + NADP+ <=> Acrolein + NADPH + H+ (R03572, EC 1.1.1.54)
* Geraniol + NADP+ <=> Geranial + NADPH + H+ (R03581, EC 1.1.1.183)
* Indan-1-ol + NADP+ <=> Indanone + NADPH + H+ (R03583, EC 1.1.1.112)
* L-Glycol + NADP+ <=> 2-Hydroxycarbonyl compound + NADPH + H+ (R03585, EC 1.1.1.185)
* L-Xylose + NADP+ <=> L-Xylono-1,4-lactone + NADPH + H+ (R03586, EC 1.1.1.113)
* Morphine + NADP+ <=> Morphinone + NADPH + H+ (R03592, EC 1.1.1.218, 1.1.1.247)
* Hydrogen selenide + 3 NADP+ + 3 H2O <=> Selenite + 3 NADPH + 5 H+ (R03596, EC 1.8.1.9)
* Leucocyanidin + NADP+ <=> Taxifolin + NADPH + H+ (R03636, EC 1.1.1.219)
* Taxifolin + Oxygen + NADPH + H+ <=> 2,3-Dihydrogossypetin + NADP+ + H2O (R03638, EC 1.14.13.19)
* Coformycin + NADP+ <=> 8-Oxocoformycin + NADPH + H+ (R03667, EC 1.1.1.235)
* Lanosterol + NADPH + H+ <=> 24,25-Dihydrolanosterol + NADP+ (R03689, EC 1.3.1.72)
* Albendazole + Oxygen + NADPH + H+ <=> Albendazole S-oxide + NADP+ + H2O (R03712, EC 1.14.13.32)
* 11beta,21-Dihydroxy-3,20-oxo-5beta-pregnan-18-al + NADP+ <=> Aldosterone + NADPH + H+ (R03713, EC 1.3.1.3)
* Chlordecone alcohol + NADP+ <=> Chlordecone + NADPH + H+ (R03716, EC 1.1.1.225)
* Octadecanal + Oxygen + 2 NADPH + 2 H+ <=> Heptadecane + Formate + H2O + 2 NADP+ (R03728, EC 4.1.99.5)
* 7beta-Hydroxysteroid + NADP+ <=> 7-Oxosteroid + NADPH + H+ (R03753, EC 1.1.1.201)
* 23,24-Dihydrocucurbitacin B + NADP+ <=> Cucurbitacin B + NADPH + H+ (R03764, EC 1.3.1.5)
* Octanoyl-CoA + NADP+ <=> trans-Oct-2-enoyl-CoA + NADPH + H+ (R03776, EC 1.3.1.38, 1.3.1.8)
* Trypanothione + NADP+ <=> Trypanothione disulfide + NADPH + H+ (R03821, EC 1.8.1.12)
* (2S)-Flavan-4-ol + NADP+ <=> (2S)-Flavanone + NADPH + H+ (R03827, EC 1.1.1.234)
* Chlorophyllide + NADP+ <=> Protochlorophyllide + NADPH + H+ (R03845, EC 1.3.1.33)
* Corticosterone + NADP+ <=> 11-Dehydrocorticosterone + NADPH + H+ (R03848, EC 1.1.1.146)
* 11beta,21-Dihydroxy-5beta-pregnane-3,20-dione + NADP+ <=> Corticosterone + NADPH + H+ (R03850, EC 1.3.1.3)
* Lauroyl-CoA + NADP+ <=> 2-trans-Dodecenoyl-CoA + NADPH + H+ (R03856, EC 1.3.1.38, 1.3.1.8)
* (19E)-Geissoschizine + NADP+ <=> 4,21-Dehydrogeissoschizine + NADPH (R03860, EC 1.3.1.36)
* Leukotriene B4 + NADP+ <=> 12-Keto-leukotriene B4 + H+ + NADPH (R03864, EC 1.3.1.48)
* UDP-L-rhamnose + NADP+ <=> UDP-4-dehydro-6-deoxy-D-glucose + NADPH + H+ (R03879, EC 1.1.1.-)
* 1,2-Dihydrosantonin + NADP+ <=> alpha-Santonin + NADPH + H+ (R03883, EC 1.3.1.47)
* beta-Nitropropanoate + NADP+ <=> 3-Nitroacrylate + NADPH + H+ (R03900, EC 1.3.1.16)
* Protein dithiol + NADP+ <=> Protein disulfide + NADPH + H+ (R03914, EC 1.8.1.8)
* Sinapyl alcohol + NADP+ <=> Sinapoyl aldehyde + NADPH + H+ (R03918, EC 1.1.1.195)
* 3-Methyloxindole + NADP+ <=> 3-Methyleneoxindole + NADPH + H+ (R03930, EC 1.3.1.17)
* 2'-Hydroxydihydrodaidzein + NADP+ <=> 2'-Hydroxydaidzein + NADPH + H+ (R03962, EC 1.3.1.51)
* Pentachlorophenol + Oxygen + NADPH + H+ <=> Chloranil + Cl- + NADP+ + H2O (R03982, EC 1.14.13.50)
* Tetradecanoyl-CoA + NADP+ <=> trans-Tetradec-2-enoyl-CoA + NADPH + H+ (R03989, EC 1.3.1.38, 1.3.1.8)
* 2,4-Dichlorophenol + Oxygen + NADPH + H+ <=> 3,5-Dichlorocatechol + NADP+ + H2O (R03997, EC 1.14.13.20)
* Anthraniloyl-CoA + Oxygen + 2 NADPH + 2 H+ <=> 2-Amino-5-oxocyclohex-1-enecarbonyl-CoA + H2O + 2 NADP+ (R03999, EC 1.14.13.40)
* 2-Acetamidofluorene + NADP+ + H2O <=> N-Hydroxy-2-acetamidofluorene + NADPH + H+ (R04047, EC 1.7.1.12)
* (+/-)-trans-Acenaphthene-1,2-diol + 2 NADP+ <=> Acenaphthenequinone + 2 NADPH + 2 H+ (R04059, EC 1.10.1.1)
* Anhydrotetracycline + Oxygen + NADPH + H+ <=> 5a,11a-Dehydrotetracycline + NADP+ + H2O (R04060, EC 1.14.13.38)
* 3alpha-Hydroxyglycyrrhetinate + NADP+ <=> 3-Oxoglycyrrhetinate + NADPH + H+ (R04099, EC 1.1.1.230)
* Ethyl (R)-3-hydroxyhexanoate + NADP+ <=> Ethyl 3-oxohexanoate + NADPH + H+ (R04105, EC 1.1.1.279)
* Ethyl (S)-3-hydroxyhexanoate + NADP+ <=> Ethyl 3-oxohexanoate + NADPH + H+ (R04106, EC 1.1.1.280)
